3,5-dimethoxytoluene biosynthesis

Source: MetaCyc pathway diagram

Identifier: PWY-7076

Processes:
1. orcinol + SAM => 3-methoxy-5-hydroxytoluene + SAH + H+
   catalysed by: OMT2; OMT1; 3,5-dihydroxyanisole O-methyltransferase [multifunctional]
2. SAM + 3-methoxy-5-hydroxytoluene => SAH + 3,5-dimethoxytoluene + H+
   catalysed by: OMT1; OMT2
